L-glutamine degradation I

Organisms with evidence: Escherichia coli K-12 substr. MG1655, Homo sapiens, Rattus norvegicus, Sporosarcina pasteurii
Source: MetaCyc

Identifier: GLUTAMINDEG-PWY
Pathway class: L-glutamine Degradation
Linked pathways: L-glutamate -> L-glutamate degradation II
Expected taxonomic range: Eukaryota; Bacteria
References: PMID 12218022, 18459799, 6132422, 6115851

Summary:
General Background

L-glutamine is the amino group donor for many cellular biosynthetic reactions and serves as a storage reservoir of ammonia, playing an important role in nitrogen metabolism. In eukaryotes, L-glutamine is converted to L-glutamate by glutaminase, the enzyme responsible for L-glutamine catabolism. In plants, bacteria, and archaea, L-glutamine can also be converted to L-glutamate by the reversible glutamate synthase reaction, also known as GOGAT for glutamine: α-oxoglutarate aminotransferase (see pathway glutamine degradation II). [Voet04, Gottschalk86]

About This Pathway

Wild-type Escherichia coli K-12 grows only poorly on L-glutamine as the sole source of carbon, although mutants that gain the ability to utilize L-glutamine can be isolated easily [PMID 6115851]. In contrast, L-glutamine supports rapid growth as the sole source of nitrogen, although growth is biphasic with a transition in mid-log phase [PMID 12218022]. No mutants unable to utilize L-glutamine as the sole source of nitrogen have been identified.

Two enzymes able to degrade L-glutamine, glutaminase and glutaminase B, were purified from Escherichia coli B; no mutants were identified at the time, and thus the identity of the genes encoding them has not been established. Recently, two genes encoding glutaminases with properties resembling those of glutaminase A and B have been identified in Escherichia coli K-12 [PMID 18459799]. Reviewed in Reitzer, L., Catabolism of Amino Acids and Related Compounds, Module 3.4.7 [ECOSAL].

Reactions in order:
1. L-glutamine + H2O => L-glutamate + ammonia + H+ (EC 3.5.1.38, 3.5.1.2; GLUTAMIN-RXN)
   enzyme: glutaminase [Escherichia coli], encoded by glsA (b0485); inhibited by Mn2+, phosphate, Mg2+, ampicillin (competitive)
   enzyme: glutaminase [Escherichia coli], encoded by glsB (b1524); inhibited by Mn2+, Mg2+, phosphate
   enzyme: glutaminase [Escherichia coli], encoded by asnB (b0674); located in cytosol
   enzyme: glutaminase B, gene not recorded (protein glutaminase B monomer); activated by Ca2+, boric acid, Mg2+, Mn2+, L-glutamate (allosteric), diphosphate, triphosphate, AMP; inhibited by adenosine tetraphosphate, NADPH, L-glutamate (competitive), ADP, ATP, NADP+, boric acid, NADH, NAD+
   enzyme: glutaminase [Rattus norvegicus], encoded by Gls2 (P28492); activated by ammonium
   enzyme: glutaminase, gene not recorded (protein glutaminase A monomer); inhibited by p-hydroxymercuribenzoate, Ag+, N5-methyl-L-glutamine (competitive), Cu2+, Pb2+, Hg2+, L-glutamate (competitive), 6-diazo-5-oxo-L-norleucine (irreversible), γ-glutamyl-ethylamide (competitive)
   enzyme: glutaminase [Homo sapiens], encoded by GLS; located in mitochondrion
   enzyme: glutaminase [Escherichia coli B str. REL606], encoded by ybaS, yneH
   enzyme: glutaminase [Saccharomyces cerevisiae], encoded by SNZ1 (YMR096W), SNO1 (YMR095C)

Genes (9): glsA, glsB, asnB, Gls2, GLS, ybaS, yneH, SNZ1, SNO1
